MNXR117318: 3,3',5-triiodothyronamine 3'-deiodinase

Reaction: iodide + Acceptor + 3,5-diiodothyronamine = a reduced two electron carrier + 3,3',5-triiodothyronamine
Not balanced or not checked.
Compounds:
- iodide (MNXM1371248; chebi:16382), I, charge -1, SMILES [I-]
- Acceptor (MNXM8975; keggC:C00028)
- 3,5-diiodothyronamine (MNXM9964; chebi:233340), C14H14I2NO2, charge 1, SMILES [NH3+]CCC1=CC(I)=C(OC2=CC=C(O)C=C2)C(I)=C1
- a reduced two electron carrier (MNXM36; metacycM:Donor-H2), H4*, charge 0, SMILES [H][*]([H])([H])[H]
- 3,3',5-triiodothyronamine (MNXM8091; chebi:233426), C14H13I3NO2, charge 1, SMILES [NH3+]CCC1=CC(I)=C(OC2=CC=C(O)C(I)=C2)C(I)=C1

The same reaction in each source database:
- MetaCyc RXN-12051 (3,3',5-triiodothyronamine 3'-deiodinase): 3,3',5-triiodothyronamine + a reduced two electron carrier => 3,5-diiodothyronamine + an oxidized electron carrier + iodide + H+
- ModelSEED rxn22357 (3,3',5-triiodothyronamine 3'-deiodinase; RXN-12051.c): 3,3',5-triiodothyronamine + Donor-H2 = H+ + I- + Acceptor + 3,5-T2AM
